4-(5-benzo(1,3)dioxol-5-yl-4-pyridin-2-yl-1H-imidazol-2-yl)benzamide (part 68 of 119)
Homo sapiens, Comparative Toxicogenomics Database, MeSH C459179

- [NOG protein co-treated with Phenylmercuric Acetate co-treated with dorsomorphin co-treated with 4-(5-benzo(1,3)dioxol-5-yl-4-pyridin-2-yl-1H-imidazol-2-yl)benzamide] results in increased expression of MTDH mRNA (PMID 27188386)
- [NOG protein co-treated with trichostatin A co-treated with dorsomorphin co-treated with 4-(5-benzo(1,3)dioxol-5-yl-4-pyridin-2-yl-1H-imidazol-2-yl)benzamide] results in increased expression of MTDH mRNA (PMID 27188386)
- [NOG protein co-treated with Valproic Acid co-treated with dorsomorphin co-treated with 4-(5-benzo(1,3)dioxol-5-yl-4-pyridin-2-yl-1H-imidazol-2-yl)benzamide] results in increased expression of MTDH mRNA (PMID 27188386)
- [NOG protein co-treated with Valproic Acid co-treated with dorsomorphin co-treated with 4-(5-benzo(1,3)dioxol-5-yl-4-pyridin-2-yl-1H-imidazol-2-yl)benzamide] results in decreased expression of MTERF2 mRNA (PMID 27188386)
- [NOG protein co-treated with Phenylmercuric Acetate co-treated with dorsomorphin co-treated with 4-(5-benzo(1,3)dioxol-5-yl-4-pyridin-2-yl-1H-imidazol-2-yl)benzamide] results in decreased expression of MTF2 mRNA (PMID 27188386)
- [NOG protein co-treated with Valproic Acid co-treated with dorsomorphin co-treated with 4-(5-benzo(1,3)dioxol-5-yl-4-pyridin-2-yl-1H-imidazol-2-yl)benzamide] results in decreased expression of MTF2 mRNA (PMID 27188386)
- [NOG protein co-treated with Valproic Acid co-treated with dorsomorphin co-treated with 4-(5-benzo(1,3)dioxol-5-yl-4-pyridin-2-yl-1H-imidazol-2-yl)benzamide] results in increased expression of MTG1 mRNA (PMID 27188386)
- [NOG protein co-treated with entinostat co-treated with dorsomorphin co-treated with 4-(5-benzo(1,3)dioxol-5-yl-4-pyridin-2-yl-1H-imidazol-2-yl)benzamide] results in increased expression of MTHFD1 mRNA (PMID 27188386)
- [NOG protein co-treated with trichostatin A co-treated with dorsomorphin co-treated with 4-(5-benzo(1,3)dioxol-5-yl-4-pyridin-2-yl-1H-imidazol-2-yl)benzamide] results in increased expression of MTHFD1 mRNA (PMID 27188386)
- [NOG protein co-treated with Valproic Acid co-treated with dorsomorphin co-treated with 4-(5-benzo(1,3)dioxol-5-yl-4-pyridin-2-yl-1H-imidazol-2-yl)benzamide] results in increased expression of MTHFD1 mRNA (PMID 27188386)
- [NOG protein co-treated with methylmercuric chloride co-treated with dorsomorphin co-treated with 4-(5-benzo(1,3)dioxol-5-yl-4-pyridin-2-yl-1H-imidazol-2-yl)benzamide] results in increased expression of MTHFD1L mRNA (PMID 27188386)
- [NOG protein co-treated with trichostatin A co-treated with dorsomorphin co-treated with 4-(5-benzo(1,3)dioxol-5-yl-4-pyridin-2-yl-1H-imidazol-2-yl)benzamide] results in increased expression of MTHFD1L mRNA (PMID 27188386)
- [NOG protein co-treated with entinostat co-treated with dorsomorphin co-treated with 4-(5-benzo(1,3)dioxol-5-yl-4-pyridin-2-yl-1H-imidazol-2-yl)benzamide] results in increased expression of MTHFD2 mRNA (PMID 27188386)
- [NOG protein co-treated with methylmercuric chloride co-treated with dorsomorphin co-treated with 4-(5-benzo(1,3)dioxol-5-yl-4-pyridin-2-yl-1H-imidazol-2-yl)benzamide] results in increased expression of MTHFD2 mRNA (PMID 27188386)
- [NOG protein co-treated with Panobinostat co-treated with dorsomorphin co-treated with 4-(5-benzo(1,3)dioxol-5-yl-4-pyridin-2-yl-1H-imidazol-2-yl)benzamide] results in increased expression of MTHFD2L mRNA (PMID 27188386)
- [NOG protein co-treated with Phenylmercuric Acetate co-treated with dorsomorphin co-treated with 4-(5-benzo(1,3)dioxol-5-yl-4-pyridin-2-yl-1H-imidazol-2-yl)benzamide] results in increased expression of MTHFD2L mRNA (PMID 27188386)
- [NOG protein co-treated with trichostatin A co-treated with dorsomorphin co-treated with 4-(5-benzo(1,3)dioxol-5-yl-4-pyridin-2-yl-1H-imidazol-2-yl)benzamide] results in increased expression of MTHFD2L mRNA (PMID 27188386)
- [NOG protein co-treated with Valproic Acid co-treated with dorsomorphin co-treated with 4-(5-benzo(1,3)dioxol-5-yl-4-pyridin-2-yl-1H-imidazol-2-yl)benzamide] results in increased expression of MTHFD2L mRNA (PMID 27188386)
- [NOG protein co-treated with Vorinostat co-treated with dorsomorphin co-treated with 4-(5-benzo(1,3)dioxol-5-yl-4-pyridin-2-yl-1H-imidazol-2-yl)benzamide] results in increased expression of MTHFD2L mRNA (PMID 27188386)
- [NOG protein co-treated with entinostat co-treated with dorsomorphin co-treated with 4-(5-benzo(1,3)dioxol-5-yl-4-pyridin-2-yl-1H-imidazol-2-yl)benzamide] results in decreased expression of MTHFSD mRNA (PMID 27188386)
- [NOG protein co-treated with Valproic Acid co-treated with dorsomorphin co-treated with 4-(5-benzo(1,3)dioxol-5-yl-4-pyridin-2-yl-1H-imidazol-2-yl)benzamide] results in decreased expression of MTHFSD mRNA (PMID 27188386)
- [NOG protein co-treated with Vorinostat co-treated with dorsomorphin co-treated with 4-(5-benzo(1,3)dioxol-5-yl-4-pyridin-2-yl-1H-imidazol-2-yl)benzamide] results in decreased expression of MTM1 mRNA (PMID 27188386)
- [NOG protein co-treated with Phenylmercuric Acetate co-treated with dorsomorphin co-treated with 4-(5-benzo(1,3)dioxol-5-yl-4-pyridin-2-yl-1H-imidazol-2-yl)benzamide] results in increased expression of MTMR11 mRNA (PMID 27188386)
- [NOG protein co-treated with Valproic Acid co-treated with dorsomorphin co-treated with 4-(5-benzo(1,3)dioxol-5-yl-4-pyridin-2-yl-1H-imidazol-2-yl)benzamide] results in decreased expression of MTMR2 mRNA (PMID 27188386)
- [NOG protein co-treated with Valproic Acid co-treated with dorsomorphin co-treated with 4-(5-benzo(1,3)dioxol-5-yl-4-pyridin-2-yl-1H-imidazol-2-yl)benzamide] results in decreased expression of MTMR3 mRNA (PMID 27188386)
- [NOG protein co-treated with Valproic Acid co-treated with dorsomorphin co-treated with 4-(5-benzo(1,3)dioxol-5-yl-4-pyridin-2-yl-1H-imidazol-2-yl)benzamide] results in increased expression of MTMR6 mRNA (PMID 27188386)
- 4-(5-benzo(1,3)dioxol-5-yl-4-pyridin-2-yl-1H-imidazol-2-yl)benzamide inhibits the reaction [nickel monoxide analog results in increased phosphorylation of MTOR protein] (PMID 33895847)
- [NOG protein co-treated with Phenylmercuric Acetate co-treated with dorsomorphin co-treated with 4-(5-benzo(1,3)dioxol-5-yl-4-pyridin-2-yl-1H-imidazol-2-yl)benzamide] results in decreased expression of MTPAP mRNA (PMID 27188386)
- [NOG protein co-treated with Valproic Acid co-treated with dorsomorphin co-treated with 4-(5-benzo(1,3)dioxol-5-yl-4-pyridin-2-yl-1H-imidazol-2-yl)benzamide] results in increased expression of MTRES1 mRNA (PMID 27188386)
- [NOG protein co-treated with mercuric bromide co-treated with dorsomorphin co-treated with 4-(5-benzo(1,3)dioxol-5-yl-4-pyridin-2-yl-1H-imidazol-2-yl)benzamide] results in decreased expression of MTSS1 mRNA (PMID 27188386)
- [NOG protein co-treated with p-Chloromercuribenzoic Acid co-treated with dorsomorphin co-treated with 4-(5-benzo(1,3)dioxol-5-yl-4-pyridin-2-yl-1H-imidazol-2-yl)benzamide] results in decreased expression of MTSS1 mRNA (PMID 27188386)
- [NOG protein co-treated with Valproic Acid co-treated with dorsomorphin co-treated with 4-(5-benzo(1,3)dioxol-5-yl-4-pyridin-2-yl-1H-imidazol-2-yl)benzamide] results in increased expression of MTSS2 mRNA (PMID 27188386)
- [NOG protein co-treated with trichostatin A co-treated with dorsomorphin co-treated with 4-(5-benzo(1,3)dioxol-5-yl-4-pyridin-2-yl-1H-imidazol-2-yl)benzamide] results in decreased expression of MTURN mRNA (PMID 27188386)
- [NOG protein co-treated with entinostat co-treated with dorsomorphin co-treated with 4-(5-benzo(1,3)dioxol-5-yl-4-pyridin-2-yl-1H-imidazol-2-yl)benzamide] results in decreased expression of MTUS1 mRNA (PMID 27188386)
- [NOG protein co-treated with Valproic Acid co-treated with dorsomorphin co-treated with 4-(5-benzo(1,3)dioxol-5-yl-4-pyridin-2-yl-1H-imidazol-2-yl)benzamide] results in increased expression of MTUS2 mRNA (PMID 27188386)
- [NOG protein co-treated with Phenylmercuric Acetate co-treated with dorsomorphin co-treated with 4-(5-benzo(1,3)dioxol-5-yl-4-pyridin-2-yl-1H-imidazol-2-yl)benzamide] results in decreased expression of MUC1 mRNA (PMID 27188386)
- [NOG protein co-treated with belinostat co-treated with dorsomorphin co-treated with 4-(5-benzo(1,3)dioxol-5-yl-4-pyridin-2-yl-1H-imidazol-2-yl)benzamide] results in increased expression of MUC15 mRNA (PMID 27188386)
- [NOG protein co-treated with mercuric bromide co-treated with dorsomorphin co-treated with 4-(5-benzo(1,3)dioxol-5-yl-4-pyridin-2-yl-1H-imidazol-2-yl)benzamide] results in increased expression of MUC15 mRNA (PMID 27188386)
- [NOG protein co-treated with Panobinostat co-treated with dorsomorphin co-treated with 4-(5-benzo(1,3)dioxol-5-yl-4-pyridin-2-yl-1H-imidazol-2-yl)benzamide] results in increased expression of MUC15 mRNA (PMID 27188386)
- [NOG protein co-treated with p-Chloromercuribenzoic Acid co-treated with dorsomorphin co-treated with 4-(5-benzo(1,3)dioxol-5-yl-4-pyridin-2-yl-1H-imidazol-2-yl)benzamide] results in increased expression of MUC15 mRNA (PMID 27188386)
- [NOG protein co-treated with Phenylmercuric Acetate co-treated with dorsomorphin co-treated with 4-(5-benzo(1,3)dioxol-5-yl-4-pyridin-2-yl-1H-imidazol-2-yl)benzamide] results in increased expression of MUC15 mRNA (PMID 27188386)
- [NOG protein co-treated with trichostatin A co-treated with dorsomorphin co-treated with 4-(5-benzo(1,3)dioxol-5-yl-4-pyridin-2-yl-1H-imidazol-2-yl)benzamide] results in increased expression of MUC15 mRNA (PMID 27188386)
- [NOG protein co-treated with Valproic Acid co-treated with dorsomorphin co-treated with 4-(5-benzo(1,3)dioxol-5-yl-4-pyridin-2-yl-1H-imidazol-2-yl)benzamide] results in increased expression of MUC15 mRNA (PMID 27188386)
- [NOG protein co-treated with Vorinostat co-treated with dorsomorphin co-treated with 4-(5-benzo(1,3)dioxol-5-yl-4-pyridin-2-yl-1H-imidazol-2-yl)benzamide] results in increased expression of MUC15 mRNA (PMID 27188386)
- [NOG protein co-treated with Phenylmercuric Acetate co-treated with dorsomorphin co-treated with 4-(5-benzo(1,3)dioxol-5-yl-4-pyridin-2-yl-1H-imidazol-2-yl)benzamide] results in increased expression of MUC19 mRNA (PMID 27188386)
- [NOG protein co-treated with Valproic Acid co-treated with dorsomorphin co-treated with 4-(5-benzo(1,3)dioxol-5-yl-4-pyridin-2-yl-1H-imidazol-2-yl)benzamide] results in increased expression of MUC19 mRNA (PMID 27188386)
- [NOG protein co-treated with Panobinostat co-treated with dorsomorphin co-treated with 4-(5-benzo(1,3)dioxol-5-yl-4-pyridin-2-yl-1H-imidazol-2-yl)benzamide] results in increased expression of MUC3A mRNA (PMID 27188386)
- [NOG protein co-treated with entinostat co-treated with dorsomorphin co-treated with 4-(5-benzo(1,3)dioxol-5-yl-4-pyridin-2-yl-1H-imidazol-2-yl)benzamide] results in increased expression of MUC4 mRNA (PMID 27188386)
- [NOG protein co-treated with Panobinostat co-treated with dorsomorphin co-treated with 4-(5-benzo(1,3)dioxol-5-yl-4-pyridin-2-yl-1H-imidazol-2-yl)benzamide] results in increased expression of MUC4 mRNA (PMID 27188386)
- [NOG protein co-treated with trichostatin A co-treated with dorsomorphin co-treated with 4-(5-benzo(1,3)dioxol-5-yl-4-pyridin-2-yl-1H-imidazol-2-yl)benzamide] results in increased expression of MUC4 mRNA (PMID 27188386)
- [NOG protein co-treated with Valproic Acid co-treated with dorsomorphin co-treated with 4-(5-benzo(1,3)dioxol-5-yl-4-pyridin-2-yl-1H-imidazol-2-yl)benzamide] results in increased expression of MUC4 mRNA (PMID 27188386)
- [NOG protein co-treated with Panobinostat co-treated with dorsomorphin co-treated with 4-(5-benzo(1,3)dioxol-5-yl-4-pyridin-2-yl-1H-imidazol-2-yl)benzamide] results in increased expression of MUSTN1 mRNA (PMID 27188386)
- [NOG protein co-treated with Phenylmercuric Acetate co-treated with dorsomorphin co-treated with 4-(5-benzo(1,3)dioxol-5-yl-4-pyridin-2-yl-1H-imidazol-2-yl)benzamide] results in increased expression of MUSTN1 mRNA (PMID 27188386)
- [NOG protein co-treated with trichostatin A co-treated with dorsomorphin co-treated with 4-(5-benzo(1,3)dioxol-5-yl-4-pyridin-2-yl-1H-imidazol-2-yl)benzamide] results in increased expression of MUSTN1 mRNA (PMID 27188386)
- [NOG protein co-treated with Valproic Acid co-treated with dorsomorphin co-treated with 4-(5-benzo(1,3)dioxol-5-yl-4-pyridin-2-yl-1H-imidazol-2-yl)benzamide] results in increased expression of MUSTN1 mRNA (PMID 27188386)
- [NOG protein co-treated with Vorinostat co-treated with dorsomorphin co-treated with 4-(5-benzo(1,3)dioxol-5-yl-4-pyridin-2-yl-1H-imidazol-2-yl)benzamide] results in increased expression of MUSTN1 mRNA (PMID 27188386)
- [NOG protein co-treated with Phenylmercuric Acetate co-treated with dorsomorphin co-treated with 4-(5-benzo(1,3)dioxol-5-yl-4-pyridin-2-yl-1H-imidazol-2-yl)benzamide] results in decreased expression of MUTYH mRNA (PMID 27188386)
- [NOG protein co-treated with Panobinostat co-treated with dorsomorphin co-treated with 4-(5-benzo(1,3)dioxol-5-yl-4-pyridin-2-yl-1H-imidazol-2-yl)benzamide] results in decreased expression of MVB12A mRNA (PMID 27188386)
- [NOG protein co-treated with Phenylmercuric Acetate co-treated with dorsomorphin co-treated with 4-(5-benzo(1,3)dioxol-5-yl-4-pyridin-2-yl-1H-imidazol-2-yl)benzamide] results in decreased expression of MVB12A mRNA (PMID 27188386)
- [NOG protein co-treated with entinostat co-treated with dorsomorphin co-treated with 4-(5-benzo(1,3)dioxol-5-yl-4-pyridin-2-yl-1H-imidazol-2-yl)benzamide] results in decreased expression of MVB12B mRNA (PMID 27188386)
- [NOG protein co-treated with Valproic Acid co-treated with dorsomorphin co-treated with 4-(5-benzo(1,3)dioxol-5-yl-4-pyridin-2-yl-1H-imidazol-2-yl)benzamide] results in decreased expression of MVB12B mRNA (PMID 27188386)
- [NOG protein co-treated with entinostat co-treated with dorsomorphin co-treated with 4-(5-benzo(1,3)dioxol-5-yl-4-pyridin-2-yl-1H-imidazol-2-yl)benzamide] results in decreased expression of MXD1 mRNA (PMID 27188386)
- [NOG protein co-treated with p-Chloromercuribenzoic Acid co-treated with dorsomorphin co-treated with 4-(5-benzo(1,3)dioxol-5-yl-4-pyridin-2-yl-1H-imidazol-2-yl)benzamide] results in increased expression of MXD1 mRNA (PMID 27188386)
- [NOG protein co-treated with Phenylmercuric Acetate co-treated with dorsomorphin co-treated with 4-(5-benzo(1,3)dioxol-5-yl-4-pyridin-2-yl-1H-imidazol-2-yl)benzamide] results in increased expression of MXD1 mRNA (PMID 27188386)
- [NOG protein co-treated with Phenylmercuric Acetate co-treated with dorsomorphin co-treated with 4-(5-benzo(1,3)dioxol-5-yl-4-pyridin-2-yl-1H-imidazol-2-yl)benzamide] results in increased expression of MXRA5 mRNA (PMID 27188386)
- [NOG protein co-treated with Valproic Acid co-treated with dorsomorphin co-treated with 4-(5-benzo(1,3)dioxol-5-yl-4-pyridin-2-yl-1H-imidazol-2-yl)benzamide] results in increased expression of MXRA5 mRNA (PMID 27188386)
- [NOG protein co-treated with entinostat co-treated with dorsomorphin co-treated with 4-(5-benzo(1,3)dioxol-5-yl-4-pyridin-2-yl-1H-imidazol-2-yl)benzamide] results in decreased expression of MXRA7 mRNA (PMID 27188386)
- [NOG protein co-treated with Panobinostat co-treated with dorsomorphin co-treated with 4-(5-benzo(1,3)dioxol-5-yl-4-pyridin-2-yl-1H-imidazol-2-yl)benzamide] results in decreased expression of MXRA7 mRNA (PMID 27188386)
- [NOG protein co-treated with trichostatin A co-treated with dorsomorphin co-treated with 4-(5-benzo(1,3)dioxol-5-yl-4-pyridin-2-yl-1H-imidazol-2-yl)benzamide] results in decreased expression of MXRA7 mRNA (PMID 27188386)
- [NOG protein co-treated with Phenylmercuric Acetate co-treated with dorsomorphin co-treated with 4-(5-benzo(1,3)dioxol-5-yl-4-pyridin-2-yl-1H-imidazol-2-yl)benzamide] results in decreased expression of MYB mRNA (PMID 27188386)
- [NOG protein co-treated with Vorinostat co-treated with dorsomorphin co-treated with 4-(5-benzo(1,3)dioxol-5-yl-4-pyridin-2-yl-1H-imidazol-2-yl)benzamide] results in decreased expression of MYB mRNA (PMID 27188386)
- [NOG protein co-treated with Phenylmercuric Acetate co-treated with dorsomorphin co-treated with 4-(5-benzo(1,3)dioxol-5-yl-4-pyridin-2-yl-1H-imidazol-2-yl)benzamide] results in decreased expression of MYBL1 mRNA (PMID 27188386)
- [NOG protein co-treated with Valproic Acid co-treated with dorsomorphin co-treated with 4-(5-benzo(1,3)dioxol-5-yl-4-pyridin-2-yl-1H-imidazol-2-yl)benzamide] results in increased expression of MYBL1 mRNA (PMID 27188386)
- [NOG protein co-treated with entinostat co-treated with dorsomorphin co-treated with 4-(5-benzo(1,3)dioxol-5-yl-4-pyridin-2-yl-1H-imidazol-2-yl)benzamide] results in increased expression of MYBPC2 mRNA (PMID 27188386)
- [NOG protein co-treated with trichostatin A co-treated with dorsomorphin co-treated with 4-(5-benzo(1,3)dioxol-5-yl-4-pyridin-2-yl-1H-imidazol-2-yl)benzamide] results in decreased expression of MYC mRNA (PMID 27188386)
- [NOG protein co-treated with Valproic Acid co-treated with dorsomorphin co-treated with 4-(5-benzo(1,3)dioxol-5-yl-4-pyridin-2-yl-1H-imidazol-2-yl)benzamide] results in decreased expression of MYC mRNA (PMID 27188386)
- [NOG protein co-treated with Vorinostat co-treated with dorsomorphin co-treated with 4-(5-benzo(1,3)dioxol-5-yl-4-pyridin-2-yl-1H-imidazol-2-yl)benzamide] results in decreased expression of MYC mRNA (PMID 27188386)
- [NOG protein co-treated with trichostatin A co-treated with dorsomorphin co-treated with 4-(5-benzo(1,3)dioxol-5-yl-4-pyridin-2-yl-1H-imidazol-2-yl)benzamide] results in increased expression of MYCBP2 mRNA (PMID 27188386)
- [NOG protein co-treated with Valproic Acid co-treated with dorsomorphin co-treated with 4-(5-benzo(1,3)dioxol-5-yl-4-pyridin-2-yl-1H-imidazol-2-yl)benzamide] results in increased expression of MYCBP2 mRNA (PMID 27188386)
- [NOG protein co-treated with mercuric bromide co-treated with dorsomorphin co-treated with 4-(5-benzo(1,3)dioxol-5-yl-4-pyridin-2-yl-1H-imidazol-2-yl)benzamide] results in decreased expression of MYCL mRNA (PMID 27188386)
- [NOG protein co-treated with p-Chloromercuribenzoic Acid co-treated with dorsomorphin co-treated with 4-(5-benzo(1,3)dioxol-5-yl-4-pyridin-2-yl-1H-imidazol-2-yl)benzamide] results in decreased expression of MYCL mRNA (PMID 27188386)
- [NOG protein co-treated with Phenylmercuric Acetate co-treated with dorsomorphin co-treated with 4-(5-benzo(1,3)dioxol-5-yl-4-pyridin-2-yl-1H-imidazol-2-yl)benzamide] results in decreased expression of MYCL mRNA (PMID 27188386)
- [NOG protein co-treated with trichostatin A co-treated with dorsomorphin co-treated with 4-(5-benzo(1,3)dioxol-5-yl-4-pyridin-2-yl-1H-imidazol-2-yl)benzamide] results in decreased expression of MYCL mRNA (PMID 27188386)
- [NOG protein co-treated with Valproic Acid co-treated with dorsomorphin co-treated with 4-(5-benzo(1,3)dioxol-5-yl-4-pyridin-2-yl-1H-imidazol-2-yl)benzamide] results in decreased expression of MYCL mRNA (PMID 27188386)
- [NOG protein co-treated with entinostat co-treated with dorsomorphin co-treated with 4-(5-benzo(1,3)dioxol-5-yl-4-pyridin-2-yl-1H-imidazol-2-yl)benzamide] results in increased expression of MYCN mRNA (PMID 27188386)
- [NOG protein co-treated with methylmercuric chloride co-treated with dorsomorphin co-treated with 4-(5-benzo(1,3)dioxol-5-yl-4-pyridin-2-yl-1H-imidazol-2-yl)benzamide] results in increased expression of MYCN mRNA (PMID 27188386)
- [NOG protein co-treated with Panobinostat co-treated with dorsomorphin co-treated with 4-(5-benzo(1,3)dioxol-5-yl-4-pyridin-2-yl-1H-imidazol-2-yl)benzamide] results in increased expression of MYCN mRNA (PMID 27188386)
- [NOG protein co-treated with trichostatin A co-treated with dorsomorphin co-treated with 4-(5-benzo(1,3)dioxol-5-yl-4-pyridin-2-yl-1H-imidazol-2-yl)benzamide] results in increased expression of MYCN mRNA (PMID 27188386)
- [NOG protein co-treated with Valproic Acid co-treated with dorsomorphin co-treated with 4-(5-benzo(1,3)dioxol-5-yl-4-pyridin-2-yl-1H-imidazol-2-yl)benzamide] results in increased expression of MYCN mRNA (PMID 27188386)
- [NOG protein co-treated with Vorinostat co-treated with dorsomorphin co-treated with 4-(5-benzo(1,3)dioxol-5-yl-4-pyridin-2-yl-1H-imidazol-2-yl)benzamide] results in increased expression of MYCN mRNA (PMID 27188386)
- [NOG protein co-treated with mercuric bromide co-treated with dorsomorphin co-treated with 4-(5-benzo(1,3)dioxol-5-yl-4-pyridin-2-yl-1H-imidazol-2-yl)benzamide] results in increased expression of MYCT1 mRNA (PMID 27188386)
- [NOG protein co-treated with Panobinostat co-treated with dorsomorphin co-treated with 4-(5-benzo(1,3)dioxol-5-yl-4-pyridin-2-yl-1H-imidazol-2-yl)benzamide] results in increased expression of MYCT1 mRNA (PMID 27188386)
- [NOG protein co-treated with Phenylmercuric Acetate co-treated with dorsomorphin co-treated with 4-(5-benzo(1,3)dioxol-5-yl-4-pyridin-2-yl-1H-imidazol-2-yl)benzamide] results in increased expression of MYCT1 mRNA (PMID 27188386)
- [NOG protein co-treated with trichostatin A co-treated with dorsomorphin co-treated with 4-(5-benzo(1,3)dioxol-5-yl-4-pyridin-2-yl-1H-imidazol-2-yl)benzamide] results in increased expression of MYCT1 mRNA (PMID 27188386)
- [NOG protein co-treated with Valproic Acid co-treated with dorsomorphin co-treated with 4-(5-benzo(1,3)dioxol-5-yl-4-pyridin-2-yl-1H-imidazol-2-yl)benzamide] results in increased expression of MYCT1 mRNA (PMID 27188386)
- [NOG protein co-treated with Phenylmercuric Acetate co-treated with dorsomorphin co-treated with 4-(5-benzo(1,3)dioxol-5-yl-4-pyridin-2-yl-1H-imidazol-2-yl)benzamide] results in decreased expression of MYEF2 mRNA (PMID 27188386)
- [NOG protein co-treated with trichostatin A co-treated with dorsomorphin co-treated with 4-(5-benzo(1,3)dioxol-5-yl-4-pyridin-2-yl-1H-imidazol-2-yl)benzamide] results in decreased expression of MYEF2 mRNA (PMID 27188386)
- [NOG protein co-treated with Valproic Acid co-treated with dorsomorphin co-treated with 4-(5-benzo(1,3)dioxol-5-yl-4-pyridin-2-yl-1H-imidazol-2-yl)benzamide] results in decreased expression of MYEF2 mRNA (PMID 27188386)
- [NOG protein co-treated with Panobinostat co-treated with dorsomorphin co-treated with 4-(5-benzo(1,3)dioxol-5-yl-4-pyridin-2-yl-1H-imidazol-2-yl)benzamide] results in increased expression of MYF5 mRNA (PMID 27188386)
- [NOG protein co-treated with Vorinostat co-treated with dorsomorphin co-treated with 4-(5-benzo(1,3)dioxol-5-yl-4-pyridin-2-yl-1H-imidazol-2-yl)benzamide] results in increased expression of MYF5 mRNA (PMID 27188386)
- [NOG protein co-treated with Vorinostat co-treated with dorsomorphin co-treated with 4-(5-benzo(1,3)dioxol-5-yl-4-pyridin-2-yl-1H-imidazol-2-yl)benzamide] results in increased expression of MYF6 mRNA (PMID 27188386)
- [NOG protein co-treated with entinostat co-treated with dorsomorphin co-treated with 4-(5-benzo(1,3)dioxol-5-yl-4-pyridin-2-yl-1H-imidazol-2-yl)benzamide] results in increased expression of MYL10 mRNA (PMID 27188386)
- [NOG protein co-treated with Phenylmercuric Acetate co-treated with dorsomorphin co-treated with 4-(5-benzo(1,3)dioxol-5-yl-4-pyridin-2-yl-1H-imidazol-2-yl)benzamide] results in increased expression of MYL12B mRNA (PMID 27188386)
- [NOG protein co-treated with Valproic Acid co-treated with dorsomorphin co-treated with 4-(5-benzo(1,3)dioxol-5-yl-4-pyridin-2-yl-1H-imidazol-2-yl)benzamide] results in increased expression of MYL5 mRNA (PMID 27188386)
- [NOG protein co-treated with Phenylmercuric Acetate co-treated with dorsomorphin co-treated with 4-(5-benzo(1,3)dioxol-5-yl-4-pyridin-2-yl-1H-imidazol-2-yl)benzamide] results in increased expression of MYL7 mRNA (PMID 27188386)
- [NOG protein co-treated with Phenylmercuric Acetate co-treated with dorsomorphin co-treated with 4-(5-benzo(1,3)dioxol-5-yl-4-pyridin-2-yl-1H-imidazol-2-yl)benzamide] results in increased expression of MYL9 mRNA (PMID 27188386)
- [NOG protein co-treated with belinostat co-treated with dorsomorphin co-treated with 4-(5-benzo(1,3)dioxol-5-yl-4-pyridin-2-yl-1H-imidazol-2-yl)benzamide] results in increased expression of MYLIP mRNA (PMID 27188386)
- [NOG protein co-treated with entinostat co-treated with dorsomorphin co-treated with 4-(5-benzo(1,3)dioxol-5-yl-4-pyridin-2-yl-1H-imidazol-2-yl)benzamide] results in increased expression of MYLIP mRNA (PMID 27188386)
- [NOG protein co-treated with Panobinostat co-treated with dorsomorphin co-treated with 4-(5-benzo(1,3)dioxol-5-yl-4-pyridin-2-yl-1H-imidazol-2-yl)benzamide] results in increased expression of MYLIP mRNA (PMID 27188386)
- [NOG protein co-treated with p-Chloromercuribenzoic Acid co-treated with dorsomorphin co-treated with 4-(5-benzo(1,3)dioxol-5-yl-4-pyridin-2-yl-1H-imidazol-2-yl)benzamide] results in increased expression of MYLIP mRNA (PMID 27188386)
- [NOG protein co-treated with trichostatin A co-treated with dorsomorphin co-treated with 4-(5-benzo(1,3)dioxol-5-yl-4-pyridin-2-yl-1H-imidazol-2-yl)benzamide] results in increased expression of MYLIP mRNA (PMID 27188386)
- [NOG protein co-treated with Valproic Acid co-treated with dorsomorphin co-treated with 4-(5-benzo(1,3)dioxol-5-yl-4-pyridin-2-yl-1H-imidazol-2-yl)benzamide] results in increased expression of MYLIP mRNA (PMID 27188386)
- [NOG protein co-treated with entinostat co-treated with dorsomorphin co-treated with 4-(5-benzo(1,3)dioxol-5-yl-4-pyridin-2-yl-1H-imidazol-2-yl)benzamide] results in decreased expression of MYLK mRNA (PMID 27188386)
- [NOG protein co-treated with mercuric bromide co-treated with dorsomorphin co-treated with 4-(5-benzo(1,3)dioxol-5-yl-4-pyridin-2-yl-1H-imidazol-2-yl)benzamide] results in decreased expression of MYLK mRNA (PMID 27188386)
- [NOG protein co-treated with Panobinostat co-treated with dorsomorphin co-treated with 4-(5-benzo(1,3)dioxol-5-yl-4-pyridin-2-yl-1H-imidazol-2-yl)benzamide] results in decreased expression of MYLK mRNA (PMID 27188386)
- [NOG protein co-treated with p-Chloromercuribenzoic Acid co-treated with dorsomorphin co-treated with 4-(5-benzo(1,3)dioxol-5-yl-4-pyridin-2-yl-1H-imidazol-2-yl)benzamide] results in decreased expression of MYLK mRNA (PMID 27188386)
- [NOG protein co-treated with Phenylmercuric Acetate co-treated with dorsomorphin co-treated with 4-(5-benzo(1,3)dioxol-5-yl-4-pyridin-2-yl-1H-imidazol-2-yl)benzamide] results in decreased expression of MYLK mRNA (PMID 27188386)
- [NOG protein co-treated with trichostatin A co-treated with dorsomorphin co-treated with 4-(5-benzo(1,3)dioxol-5-yl-4-pyridin-2-yl-1H-imidazol-2-yl)benzamide] results in decreased expression of MYLK mRNA (PMID 27188386)
- [NOG protein co-treated with Valproic Acid co-treated with dorsomorphin co-treated with 4-(5-benzo(1,3)dioxol-5-yl-4-pyridin-2-yl-1H-imidazol-2-yl)benzamide] results in decreased expression of MYLK mRNA (PMID 27188386)
- [NOG protein co-treated with Phenylmercuric Acetate co-treated with dorsomorphin co-treated with 4-(5-benzo(1,3)dioxol-5-yl-4-pyridin-2-yl-1H-imidazol-2-yl)benzamide] results in increased expression of MYLK3 mRNA (PMID 27188386)
- [NOG protein co-treated with Valproic Acid co-treated with dorsomorphin co-treated with 4-(5-benzo(1,3)dioxol-5-yl-4-pyridin-2-yl-1H-imidazol-2-yl)benzamide] results in decreased expression of MYNN mRNA (PMID 27188386)
- [NOG protein co-treated with mercuric bromide co-treated with dorsomorphin co-treated with 4-(5-benzo(1,3)dioxol-5-yl-4-pyridin-2-yl-1H-imidazol-2-yl)benzamide] results in increased expression of MYO10 mRNA (PMID 27188386)
- [NOG protein co-treated with p-Chloromercuribenzoic Acid co-treated with dorsomorphin co-treated with 4-(5-benzo(1,3)dioxol-5-yl-4-pyridin-2-yl-1H-imidazol-2-yl)benzamide] results in increased expression of MYO10 mRNA (PMID 27188386)
- [NOG protein co-treated with Phenylmercuric Acetate co-treated with dorsomorphin co-treated with 4-(5-benzo(1,3)dioxol-5-yl-4-pyridin-2-yl-1H-imidazol-2-yl)benzamide] results in increased expression of MYO10 mRNA (PMID 27188386)
- [NOG protein co-treated with trichostatin A co-treated with dorsomorphin co-treated with 4-(5-benzo(1,3)dioxol-5-yl-4-pyridin-2-yl-1H-imidazol-2-yl)benzamide] results in increased expression of MYO10 mRNA (PMID 27188386)
- [NOG protein co-treated with Valproic Acid co-treated with dorsomorphin co-treated with 4-(5-benzo(1,3)dioxol-5-yl-4-pyridin-2-yl-1H-imidazol-2-yl)benzamide] results in decreased expression of MYO10 mRNA (PMID 27188386)
- [NOG protein co-treated with Valproic Acid co-treated with dorsomorphin co-treated with 4-(5-benzo(1,3)dioxol-5-yl-4-pyridin-2-yl-1H-imidazol-2-yl)benzamide] results in increased expression of MYO10 mRNA (PMID 27188386)
- [NOG protein co-treated with entinostat co-treated with dorsomorphin co-treated with 4-(5-benzo(1,3)dioxol-5-yl-4-pyridin-2-yl-1H-imidazol-2-yl)benzamide] results in increased expression of MYO1D mRNA (PMID 27188386)
- [NOG protein co-treated with mercuric bromide co-treated with dorsomorphin co-treated with 4-(5-benzo(1,3)dioxol-5-yl-4-pyridin-2-yl-1H-imidazol-2-yl)benzamide] results in increased expression of MYO1D mRNA (PMID 27188386)
- [NOG protein co-treated with Panobinostat co-treated with dorsomorphin co-treated with 4-(5-benzo(1,3)dioxol-5-yl-4-pyridin-2-yl-1H-imidazol-2-yl)benzamide] results in increased expression of MYO1D mRNA (PMID 27188386)
- [NOG protein co-treated with Phenylmercuric Acetate co-treated with dorsomorphin co-treated with 4-(5-benzo(1,3)dioxol-5-yl-4-pyridin-2-yl-1H-imidazol-2-yl)benzamide] results in increased expression of MYO1D mRNA (PMID 27188386)
- [NOG protein co-treated with Valproic Acid co-treated with dorsomorphin co-treated with 4-(5-benzo(1,3)dioxol-5-yl-4-pyridin-2-yl-1H-imidazol-2-yl)benzamide] results in increased expression of MYO1D mRNA (PMID 27188386)
- [NOG protein co-treated with Valproic Acid co-treated with dorsomorphin co-treated with 4-(5-benzo(1,3)dioxol-5-yl-4-pyridin-2-yl-1H-imidazol-2-yl)benzamide] results in increased expression of MYO1E mRNA (PMID 27188386)
